(9Z-octadecenoyl)-glycerol (cpd40652) in ModelSEED biochemistry

formula C3H6O3R2, charge 0; SMILES *OCC(CO)O*

Synonyms: MG[18:1(omega-9)]; mono-(9Z)-octadecenoylglycerol; oleoylglycerol

ChEBI 75937

Formed in:
- H2O + 1,2-di-(9Z-octadecenoyl)-glycerol <=> H+ + Oleate + (9Z-octadecenoyl)-glycerol (rxn50815)
- H2O + 1,2-diolein <=> H+ + Oleate + (9Z-octadecenoyl)-glycerol (rxn51091)
- H2O + 1,3-di-(9Z-octadecenoyl)-glycerol <=> H+ + Oleate + (9Z-octadecenoyl)-glycerol (rxn51092)
- H2O + di-(9Z)-octadecenoylglycerol <=> H+ + Oleate + (9Z-octadecenoyl)-glycerol (rxn52522)
- H2O + (9Z)-octadecenoyl-sn-glycero-3-phosphate <=> Phosphate + (9Z-octadecenoyl)-glycerol (rxn53035)
Consumed in:
- H2O + (9Z-octadecenoyl)-glycerol <=> H+ + Glycerol + Oleate (rxn51096)